# PGAP3, post-GPI attachment to proteins 3 (Homo sapiens)

Lipid-related gene in the LIPID MAPS Proteome Database (LMP012363). Gene ID 93210. UniProt Q96FM1.

Synonyms: CAB2; PERLD1; PP1498; hCOS16; AGLA546;
Map Location: 17q12
Summary: This gene encodes a glycosylphosphatidylinositol (GPI)-specific phospholipase that primarily localizes to the Golgi apparatus. This ubiquitously expressed gene is predicted to encode a seven-transmembrane protein that removes unsaturated fatty acids from the sn-2 position of GPI. The remodeling of the constituent fatty acids on GPI is thought to be important for the proper association between GPI-anchored proteins and lipid rafts. The tethering of proteins to plasma membranes via posttranslational GPI-anchoring is thought to play a role in protein sorting and trafficking. Mutations in this gene cause the autosomal recessive neurologic disorder hyperphosphatasia with mental retardation syndrome 4 (HPMRS4). Alternative splicing results in multiple transcript variants encoding distinct isoforms. [provided by RefSeq, Apr 2014]
Disease: Hyperphosphatasia with mental retardation syndrome 4 (HPMRS4) [MIM:615716]: An autosomal recessive neurologic disorder characterized by profound developmental delay, severe mental retardation, no speech, psychomotor delay, postnatal microcephaly, and elevated serum alkaline phosphatase Note=The disease is caused by mutations affecting the gene represented in this entry.
Function: Involved in the lipid remodeling steps of GPI-anchor maturation. Lipid remodeling steps consist in the generation of 2 saturated fatty chains at the sn-2 position of GPI-anchors proteins. Required for phospholipase A2 activity that removes an acyl-chain at the sn-2 position of GPI-anchors during the remodeling of GPI (Probable)
Similarity: Belongs to the PGAP3 family
Subcellular Location: Golgi apparatus membrane ; Multi-pass membrane protein Endoplasmic reticulum membrane ; Multi-pass membrane protein Note=Mainly localizes to Golgi apparatus
Tissue Specificity: Ubiquitously expressed, with highest levels in thyroid and placenta
GO function: hydrolase activity, acting on ester bonds (IMP)
GO process: GPI anchor biosynthetic process (IEA); GPI anchor metabolic process (IMP)
GO component: Golgi apparatus (IEA); integral component of membrane (IEA); intrinsic component of endoplasmic reticulum membrane (IDA)
Domains: Per1-like